Viral FLIPping Autophagy for Longevity
Viral FLIPping Autophagy for Longevity. Chengyu Liang. Cell Host Microbe. 2012 Feb 16;11(2):101-103. PMC4401464, F1

This figure presents one mechanism of how v-FLIP assists v-cyclin to bypass the cellular senescence response, allowing v-cyclin-mediated cell hyperproliferation during latent infection of KSHV. v-cyclin, a latent gene product of KSHV and a homolog of cellular D-type cyclin, drives aberrant cell-cycle progression in partnership with the cellular cyclin-dependent kinase CDK6, leading to the activation of DNA damage response (DDR) and p53 checkpoint control. As a result, autophagy is upregulated through p53-dependent negative regulation of the mTOR signaling axis. Activated autophagy then enables cellular senescence through currently unknown mechanisms (indicated by a question mark), preventing aberrant cellular proliferation. To circumvent this antiproliferative barrier, the virus expresses v-FLIP as a “second hit” to attenuate autophagy-associated cellular senescence, acting directly on the autophagy machinery by inhibiting Atg3. v-FLIP can also activate the NF-κB pathway, extending the life span of infected cells. As a result, virally infected cells continue to grow and divide in an unregulated manner as genetic errors accumulate, establishing favorable conditions for neoplastic transformation.
